XPC: pathway-derived functional interactions
Reactome functional interaction network. Organism: Homo sapiens.

- XPC acts on [catalysis, same complex, shared input] RPS27A, UBA52, UBB, UBC.
- XPC is acted on by [activation] ACTB, ACTL6A, ACTR5, ACTR8, INO80, INO80B, INO80C, INO80D, INO80E, MCRS1, NFRKB, RUVBL1, TFPT, YY1.
- XPC is acted on by [catalysis, same complex, shared input] SUMO1.
- XPC is acted on by [catalysis, shared input] UBE2I.
- XPC is acted on by [catalysis] RNF111.
- XPC is acted on by [expression control] BRCA1, ETS1, TP53.
- XPC is functionally linked, without direction, to [same complex, shared input] CCNH, CDK7, CETN2, CHD1L, CUL4A, CUL4B, DDB1, DDB2, ERCC2, ERCC3, GTF2H1, GTF2H2, GTF2H3, GTF2H4, GTF2H5, MNAT1, PARP1, RAD23B, RBX1, XPA.
- XPC is functionally linked, without direction, to [same complex] SUMO2, SUMO3.
- XPC is functionally linked, without direction, to [shared input] COPS2, COPS3, COPS4, COPS5, COPS6, COPS7A, COPS7B, COPS8, GPS1, UBE2N, UBE2V2.